SGCE: pathway-derived functional interactions
Reactome functional interaction network. Organism: Homo sapiens.

SGCE is functionally linked, without direction, to [same complex, shared input] AGRN, DAG1, DMD, DTNA, DTNB, HSPG2, LAMA1, LAMA2, LAMB1, LAMC1, SGCB, SGCD, SGCG, SGCZ, SNTA1, SNTB1, SNTB2, SNTG2, SSPN, UTRN.
SGCE is functionally linked, without direction, to [same complex] SGCA.